RHEA:21984: choline sulfotransferase

Enzyme classification: EC 2.8.2.6, choline sulfotransferase
Equation: choline + 3'-phosphoadenylyl sulfate = choline sulfate + adenosine 3',5'-bisphosphate + H(+)
Left side:
- choline: CHEBI:15354; formula C5H14NO, charge 1; SMILES C[N+](C)(C)CCO
- 3'-phosphoadenylyl sulfate [3'-phosphonato-5'-adenylyl sulfate(4−)]: CHEBI:58339; formula C10H11N5O13P2S, charge -4; SMILES Nc1ncnc2c1ncn2[C@@H]1O[C@H](COP(=O)([O-])OS(=O)(=O)[O-])[C@@H](OP(=O)([O-])[O-])[C@H]1O
Right side:
- choline sulfate: CHEBI:16822; formula C5H13NO4S, charge 0; SMILES C[N+](C)(C)CCOS(=O)(=O)[O-]
- adenosine 3',5'-bisphosphate [adenosine 3',5'-bismonophosphate(4−)]: CHEBI:58343; formula C10H11N5O10P2, charge -4; SMILES Nc1ncnc2c1ncn2[C@@H]1O[C@H](COP(=O)([O-])[O-])[C@@H](OP(=O)([O-])[O-])[C@H]1O
- H(+) [hydron]: CHEBI:15378; formula H, charge 1; SMILES [H+]
Reaction SMILES (left to right): C[N+](C)(C)CCO.NC1=NC=NC2=C1N=CN2[C@@H]1O[C@H](COP(=O)([O-])OS(=O)(=O)[O-])[C@@H](OP(=O)([O-])[O-])[C@H]1O>>C[N+](C)(C)CCOS(=O)(=O)[O-].NC1=NC=NC2=C1N=CN2[C@@H]1O[C@H](COP(=O)([O-])[O-])[C@@H](OP(=O)([O-])[O-])[C@H]1O.[H+]
Status: approved, chemically balanced.
Gene Ontology function: GO:0047754 choline sulfotransferase activity
Cross-references: MetaCyc CHOLINE-SULFOTRANSFERASE-RXN; KEGG R01027

Literature: PMID:14202240
